An enzyme class
Reactions measured:
- H+ + NADPH + Acceptor <-> NADP+ + Reduced acceptor
- H+ + NADPH + 2,4,6-Trinitrotoluene <-> NADP+ + Reduced 2,4,6-trinitrotoluene
- H+ + NADPH + Cyclohex-2-enone <-> NADP+ + Cyclohexanone
- H+ + NADPH + N-Ethylmaleimide <-> NADP+ + Reduced N-ethylmaleimide
- H+ + NADPH + Nitroglycerin <-> NADP+ + Reduced nitroglycerin
- H+ + NADPH + trans-2-Hexenal <-> NADP+ + Hexanal

EC 1.6.99.1, NADPH dehydrogenase (SABIO-RK enzyme)
Other names: NADPH:acceptor oxidoreductase; NADPH2 diaphorase; NADPH diaphorase; OYE; diaphorase; dihydronicotinamide adenine dinucleotide phosphate dehydrogenase; NADPH-dehydrogenase; NADPH-diaphorase; NADPH2-dehydrogenase; old yellow enzyme; reduced nicotinamide adenine dinucleotide phosphate dehydrogenase; TPNH dehydrogenase; TPNH-diaphorase; triphosphopyridine diaphorase; triphosphopyridine nucleotide diaphorase; NADPH2 dehydrogenase; NADPH:(acceptor) oxidoreductase
Class: Oxidoreductases > Acting on NADH or NADPH > With other acceptors